MNXR149959: demethylspheroidene O-methyltransferase

Reaction: S-adenosyl-L-homocysteine + H(+) + 3,4-dihydrospheroidene = S-adenosyl-L-methionine + 1-hydroxy-all-trans-1,2-dihydro-neurosporene
Mass and charge balanced.
EC numbers: 2.1.1.210 (demethylspheroidene O-methyltransferase)

The same reaction in each source database:
- KEGG R07533 (demethylspheroidene O-methyltransferase): Chloroxanthin + S-Adenosyl-L-methionine <=> 3,4-Dihydrospheroidene + S-Adenosyl-L-homocysteine
